An enzyme

[Reaction]
a malonyl-[acyl-carrier protein] + a biotinyl-[protein] = an acetyl-[acyl-carrier protein] + a carboxybiotinyl-[protein]

[Reactions in KEGG]
Malonyl-[acyl-carrier protein] + Biotinyl-[protein] <=> Acetyl-[acyl-carrier protein] + Carboxybiotinyl-[protein] (R08936)

[Substrates]
malonyl-[acyl-carrier protein]; biotinyl-[protein]

[Products]
acetyl-[acyl-carrier protein]; carboxybiotinyl-[protein]

This enzyme is malonyl-S-ACP:biotin-protein carboxyltransferase.
EC 2.1.3.10
Class: Transferases > Transferring one-carbon groups > Carboxy- and carbamoyltransferases
Systematic name: malonyl-[acyl-carrier protein]:biotinyl-[protein] carboxytransferase
Also called: malonyl-S-acyl-carrier protein:biotin-protein carboxyltransferase; MadC/MadD; MadC,D; malonyl-[acyl-carrier protein]:biotinyl-[protein] carboxyltransferase

[Comment]
Derived from the components MadC and MadD of the anaerobic bacterium Malonomonas rubra, this enzyme is a component of EC 7.2.4.4, biotin-dependent malonate decarboxylase. The carboxy group is transferred from malonate to the cofactor of the biotin protein (MadF) with retention of configuration [2]. Similar to EC 4.1.1.87, malonyl-S-ACP decarboxylase, which forms part of the biotin-independent malonate decarboxylase (EC 4.1.1.88), this enzyme also follows on from EC 2.3.1.187, acetyl-S-ACP:malonate ACP transferase, and results in the regeneration of the acetyl-[acyl-carrier protein] [3].

[Orthologs]
malonyl-S-ACP:biotin-protein carboxyltransferase subunit MadC (madC, K20510)
malonyl-S-ACP:biotin-protein carboxyltransferase subunit MadD (madD, K20511)

[History]
EC 2.1.3.10 created 2008, modified 2018

[References]
Berg M et al. Sequence of a gene cluster from Malonomonas rubra encoding components of the malonate decarboxylase Na+ pump and evidence for their function. Eur J Biochem 245:103-15 (1997) PMID:9128730
Micklefield J et al. Stereochemical course of malonate decarboxylase in Malonomonas rubra has biotin decarboxylation with retention. J Am Chem Soc 117:1153-1154 (1995)
Dimroth P and Hilbi H. Enzymic and genetic basis for bacterial growth on malonate. Mol Microbiol 25:3-10 (1997) PMID:11902724
